Organism: Methanoculleus marisnigri (strain ATCC 35101 / DSM 1498 / JR1)

Sub-pathway: L-valine from pyruvate
Step 2 of 4: Ketol-acid reductoisomerase (NADP(+)), gene ilvC (Memar_2172), UniProt A3CXJ5, EC 1.1.1.86
  (2R)-2,3-dihydroxy-3-methylbutanoate + NADP(+) = (2S)-2-acetolactate + NADPH + H(+) [RHEA:22068]
  (2R,3R)-2,3-dihydroxy-3-methylpentanoate + NADP(+) = (S)-2-ethyl-2-hydroxy-3-oxobutanoate + NADPH + H(+) [RHEA:13493]
  Cofactors: Mg(2+)
  Function: Involved in the biosynthesis of branched-chain amino acids (BCAA). Catalyzes an alkyl-migration followed by a ketol-acid reduction of (S)-2-acetolactate (S2AL) to yield (R)-2,3-dihydroxy-isovalerate. In the isomerase reaction, S2AL is rearranged via a Mg-dependent methyl migration to produce 3-hydroxy-3-methyl-2-ketobutyrate (HMKB). In the reductase reaction, this 2-ketoacid undergoes a metal-dependent reduction by NADPH to yield (R)-2,3-dihydroxy-isovalerate.
  Evidence for the pathway: by sequence model
Step 3 of 4: Dihydroxy-acid dehydratase, gene ilvD (Memar_0985), UniProt A3CU68, EC 4.2.1.9
  (2R)-2,3-dihydroxy-3-methylbutanoate => 3-methyl-2-oxobutanoate + H2O [RHEA:24809]
  (2R,3R)-2,3-dihydroxy-3-methylpentanoate => (S)-3-methyl-2-oxopentanoate + H2O [RHEA:27694]
  Cofactors: [2Fe-2S] cluster, Mg(2+)
  Evidence for the pathway: by sequence model

Pathway: L-valine biosynthesis (amino-acid biosynthesis) in Methanoculleus marisnigri (strain ATCC 35101 / DSM 1498 / JR1).
